Organism: Mycobacterium avium 104
Source: RegPrecise 3
Regulator type: Transcription factor
Regulation mode: repressor
Size: 4 genes in 2 operons
Method: comparative genomics reconstruction; positions are relative to the first gene's start codon

Regulated operons:
- nrdH-nrdI-nrdE. Sites: TCAGAACATCTTGTAT at -264 (score 4.9); TCTCGACATCTAGTGA at -249 (score 3.9); CCACTAGGTGTAGTGT at -232 (score 5.3). Genes: nrdH (MAV_3921): Glutaredoxin-like protein NrdH, required for reduction of Ribonucleotide reductase class Ib; nrdI (MAV_3920): Ribonucleotide reduction protein NrdI; nrdE (MAV_3919): Ribonucleotide reductase of class Ib (aerobic), alpha subunit (EC 1.17.4.1).
- nrdF. Sites: ACACAACTTCTTGTGT at -96 (score 5); ACCCCAGGGGTAGTGT at -64 (score 4.6). Genes: nrdF (MAV_3913): Ribonucleotide reductase of class Ib (aerobic), beta subunit (EC 1.17.4.1).

Regulon: NrdR regulon
Biological process: Deoxyribonucleotide biosynthesis
Effector: Deoxyribonucleotides
Regulator family: NrdR
Regulator locus tag: MAV_3612
Regulog: NrdR - Mycobacteriaceae
